membrane fusion protein, macrolide-specific efflux system
KEGG ortholog K13888
Symbol: macA

Functional classification
KEGG Orthology (KO) > Brite Hierarchies > Protein families: signaling and cellular processes > Transporters
Transporters > Other transporters > Accessory factors involved in transport

Genes in model organisms
Escherichia coli K-12 MG1655: macA
Pseudomonas aeruginosa PAO1: pvdR

Cross-references
COG: COG0845
TC: 8.A.1 3.A.1.122

References
Tikhonova EB et al. Reconstitution of the Escherichia coli macrolide transporter: the periplasmic membrane fusion protein MacA stimulates the ATPase activity of MacB. Mol Microbiol 63:895-910 (2007) PMID:17214741
Yamanaka H et al. MacAB is involved in the secretion of Escherichia coli heat-stable enterotoxin II. J Bacteriol 190:7693-8 (2008) PMID:18805970
